Pathway figure: Feed-forward autocrine YAP activation
Paper: The Hippo Pathway and YAP Signaling: Emerging Concepts in Regulation, Signaling, and Experimental Targeting Strategies With Implications for Hepatobiliary Malignancies. Nathan Werneburg, et al. Gene Expr. 2020;20(1):67-74. PMC7284105, Figure 2
Automatic matches of the figure's words to Homo sapiens gene names (unchecked): NUAK2, EGFR, ERBB3, NRG1, HBEGF, PDGFB

Caption: Feed-forward autocrine YAP activation. Multiple feed-forward autocrine loops leading to upregulation of YAP levels and/or function are demonstrated.
